Gamma-PGA synthesis pathway in Bacillus amyloliquefaciens NK-1 and the schematic of the metabolic engineering work carried out in this study
Enhancing poly-γ-glutamic acid production in Bacillus amyloliquefaciens by introducing the glutamate synthesis features from Corynebacterium glutamicum. Jun Feng, et al. Microb Cell Fact. 2017;16:88. PMC5440981, F2

γ-PGA synthesis pathway in Bacillus amyloliquefaciens NK-1 and the schematic of the metabolic engineering work carried out in this study
